Bioenergetic Pathways and neurodegenerative diseases
New Therapeutics to Modulate Mitochondrial Function in Neurodegenerative Disorders. Heather M. Wilkins, et al. Curr Pharm Des. ;23(5):731-752. PMC5466080, F1

Bioenergetic Pathways and neurodegenerative diseases. Glucose is catabolized in the cytoplasm to pyruvate through the glycolytic pathway. Pyruvate is used as a substrate in the TCA cycle within the mitochondria. The TCA cycle generates the intermediates NADH and FADH2. These intermediates enter the ETC at complex I (NADH) and II (FADH2). Complex IV (or COX) directly provides electrons to Complex V, driving ATP production. The ETC complexes are shown in red. Bioenergetic molecules are shown in blue. Glucose utilization is decreased in AD, PD, and ALS subjects. Within the ETC, Complex I function is reduced in PD subjects, while Complex IV (or COX) function is reduced in AD subjects. ALS subjects show deficits in several ETC complexes, depending on the tissue examined.
